Carbaryl
Collembola, Comparative Toxicogenomics Database, MeSH D012721

Carbaryl results in decreased activity of protein:
- ACHE (PMID 8561923)
